RHEA:23840: 3-carboxyethylcatechol 2,3-dioxygenase

Enzyme classification: EC 1.13.11.16, 3-carboxyethylcatechol 2,3-dioxygenase
Equation: 3-(2,3-dihydroxyphenyl)propanoate + O2 = (2Z,4E)-2-hydroxy-6-oxonona-2,4-dienedioate + H(+)
Left side:
- 3-(2,3-dihydroxyphenyl)propanoate: CHEBI:46951; formula C9H9O4, charge -1; SMILES O=C([O-])CCc1cccc(O)c1O
- O2 [dioxygen]: CHEBI:15379; formula O2, charge 0; SMILES O=O
Right side:
- (2Z,4E)-2-hydroxy-6-oxonona-2,4-dienedioate [(2Z,4E)-2-hydroxy-6-oxonona-2,4-dienedioate(2−)]: CHEBI:66887; formula C9H8O6, charge -2; SMILES O=C([O-])CCC(=O)/C=C/C=C(\O)C(=O)[O-]
- H(+) [hydron]: CHEBI:15378; formula H, charge 1; SMILES [H+]
Reaction SMILES (left to right): O=C([O-])CCC1=C(O)C(O)=CC=C1.O=O>>O=C([O-])CCC(=O)/C=C/C=C(\O)C(=O)[O-].[H+]
Status: approved, chemically balanced.
Gene Ontology function: GO:0047070 3-carboxyethylcatechol 2,3-dioxygenase activity
Cross-references: EcoCyc 1.13.11.16-RXN; MetaCyc 1.13.11.16-RXN; KEGG R04376

Enzymes curated in Swiss-Prot (42 proteins, 40 organisms):
- Escherichia coli (strain K12): mhpB, 2,3-dihydroxyphenylpropionate/2,3-dihydroxicinnamic acid 1,2-dioxygenase (P0ABR9; experimental; PMID:8399388, PMID:8752345)
- Rhodococcus sp: mhpB, 2,3-dihydroxyphenylpropionate/2,3-dihydroxicinnamic acid 1,2-dioxygenase (Q9KH19; experimental; PMID:10068799)
- Azoarcus olearius: mhpB, 2,3-dihydroxyphenylpropionate/2,3-dihydroxicinnamic acid 1,2-dioxygenase (A1K6Y7; by sequence model)
- Azotobacter vinelandii (strain DJ / ATCC BAA-1303): mhpB, 2,3-dihydroxyphenylpropionate/2,3-dihydroxicinnamic acid 1,2-dioxygenase (C1DRI2; by sequence model)
- Burkholderia vietnamiensis (strain G4 / LMG 22486) (Burkholderia cepacia (strain R1808)): mhpB, 2,3-dihydroxyphenylpropionate/2,3-dihydroxicinnamic acid 1,2-dioxygenase (A4JPY0; by sequence model)
- Comamonas testosteroni (Pseudomonas testosteroni): mhpB, 2,3-dihydroxyphenylpropionate/2,3-dihydroxicinnamic acid 1,2-dioxygenase (Q9S157)
- Cupriavidus necator (Alcaligenes eutrophus) (Ralstonia eutropha): mhpB, 2,3-dihydroxyphenylpropionate/2,3-dihydroxicinnamic acid 1,2-dioxygenase (P17295)
- Cupriavidus pinatubonensis (strain JMP 134 / LMG 1197) (Cupriavidus necator (strain JMP 134)): mhpB, 2,3-dihydroxyphenylpropionate/2,3-dihydroxicinnamic acid 1,2-dioxygenase (Q476N0; by sequence model)
- Dechloromonas aromatica (strain RCB): mhpB2, 2,3-dihydroxyphenylpropionate/2,3-dihydroxicinnamic acid 1,2-dioxygenase 2 (Q47GC9; by sequence model); mhpB1, 2,3-dihydroxyphenylpropionate/2,3-dihydroxicinnamic acid 1,2-dioxygenase 1 (Q47HM4; by sequence model)
- Escherichia coli (strain 55989 / EAEC): mhpB, 2,3-dihydroxyphenylpropionate/2,3-dihydroxicinnamic acid 1,2-dioxygenase (B7L504; by sequence model)
- Escherichia coli (strain K12 / DH10B): mhpB, 2,3-dihydroxyphenylpropionate/2,3-dihydroxicinnamic acid 1,2-dioxygenase (B1XBJ5; by sequence model)
- Escherichia coli (strain SE11): mhpB, 2,3-dihydroxyphenylpropionate/2,3-dihydroxicinnamic acid 1,2-dioxygenase (B6HZX4; by sequence model)
- Escherichia coli (strain SMS-3-5 / SECEC): mhpB, 2,3-dihydroxyphenylpropionate/2,3-dihydroxicinnamic acid 1,2-dioxygenase (B1LIN3; by sequence model)
- Escherichia coli O139:H28 (strain E24377A / ETEC): mhpB, 2,3-dihydroxyphenylpropionate/2,3-dihydroxicinnamic acid 1,2-dioxygenase (A7ZI95; by sequence model)
- Escherichia coli O157:H7: mhpB, 2,3-dihydroxyphenylpropionate/2,3-dihydroxicinnamic acid 1,2-dioxygenase (P0ABS0; by sequence model)
- Escherichia coli O157:H7 (strain EC4115 / EHEC): mhpB, 2,3-dihydroxyphenylpropionate/2,3-dihydroxicinnamic acid 1,2-dioxygenase (B5Z2Q3; by sequence model)
- Escherichia coli O17:K52:H18 (strain UMN026 / ExPEC): mhpB, 2,3-dihydroxyphenylpropionate/2,3-dihydroxicinnamic acid 1,2-dioxygenase (B7N8Q5; by sequence model)
- Escherichia coli O7:K1 (strain IAI39 / ExPEC): mhpB, 2,3-dihydroxyphenylpropionate/2,3-dihydroxicinnamic acid 1,2-dioxygenase (B7NK07; by sequence model)
- Escherichia coli O8 (strain IAI1): mhpB, 2,3-dihydroxyphenylpropionate/2,3-dihydroxicinnamic acid 1,2-dioxygenase (B7M2Z6; by sequence model)
- Escherichia coli O81 (strain ED1a): mhpB, 2,3-dihydroxyphenylpropionate/2,3-dihydroxicinnamic acid 1,2-dioxygenase (B7MPB5; by sequence model)
- Escherichia coli O9:H4 (strain HS): mhpB, 2,3-dihydroxyphenylpropionate/2,3-dihydroxicinnamic acid 1,2-dioxygenase (A7ZWZ5; by sequence model)
- Klebsiella pneumoniae subsp. pneumoniae (strain ATCC 700721 / MGH 78578): mhpB, 2,3-dihydroxyphenylpropionate/2,3-dihydroxicinnamic acid 1,2-dioxygenase (A6TAC8; by sequence model)
- Klebsiella variicola (strain 342) (Klebsiella pneumoniae): mhpB, 2,3-dihydroxyphenylpropionate/2,3-dihydroxicinnamic acid 1,2-dioxygenase (B5XQJ0; by sequence model)
- Mycobacterium sp. (strain JLS): mhpB, 2,3-dihydroxyphenylpropionate/2,3-dihydroxicinnamic acid 1,2-dioxygenase (A3Q338; by sequence model)
- Mycobacterium sp. (strain KMS): mhpB, 2,3-dihydroxyphenylpropionate/2,3-dihydroxicinnamic acid 1,2-dioxygenase (A1UJP3; by sequence model)
- Mycobacterium sp. (strain MCS): mhpB, 2,3-dihydroxyphenylpropionate/2,3-dihydroxicinnamic acid 1,2-dioxygenase (Q1B5E3; by sequence model)
- Mycobacterium ulcerans (strain Agy99): mhpB, 2,3-dihydroxyphenylpropionate/2,3-dihydroxicinnamic acid 1,2-dioxygenase (A0PL52; by sequence model)
- Mycolicibacterium gilvum (strain PYR-GCK) (Mycobacterium gilvum (strain PYR-GCK)): mhpB, 2,3-dihydroxyphenylpropionate/2,3-dihydroxicinnamic acid 1,2-dioxygenase (A4T8B7; by sequence model)
- Mycolicibacterium paratuberculosis (strain ATCC BAA-968 / K-10) (Mycobacterium paratuberculosis): mhpB, 2,3-dihydroxyphenylpropionate/2,3-dihydroxicinnamic acid 1,2-dioxygenase (Q742Z0; by sequence model)
- Mycolicibacterium smegmatis (strain ATCC 700084 / mc(2)155) (Mycobacterium smegmatis): mhpB, 2,3-dihydroxyphenylpropionate/2,3-dihydroxicinnamic acid 1,2-dioxygenase (A0R1T3; by sequence model)
- Mycolicibacterium vanbaalenii (strain DSM 7251 / JCM 13017 / BCRC 16820 / KCTC 9966 / NRRL B-24157 / PYR-1) (Mycobacterium vanbaalenii): mhpB, 2,3-dihydroxyphenylpropionate/2,3-dihydroxicinnamic acid 1,2-dioxygenase (A1TCX1; by sequence model)
- Paraburkholderia phymatum (strain DSM 17167 / CIP 108236 / LMG 21445 / STM815) (Burkholderia phymatum): mhpB, 2,3-dihydroxyphenylpropionate/2,3-dihydroxicinnamic acid 1,2-dioxygenase (B2JQV7; by sequence model)
- Paraburkholderia xenovorans (strain LB400): mhpB, 2,3-dihydroxyphenylpropionate/2,3-dihydroxicinnamic acid 1,2-dioxygenase (Q13QH9; by sequence model)
- Photorhabdus laumondii subsp. laumondii (strain DSM 15139 / CIP 105565 / TT01) (Photorhabdus luminescens subsp. laumondii): mhpB, 2,3-dihydroxyphenylpropionate/2,3-dihydroxicinnamic acid 1,2-dioxygenase (Q7N4V6; by sequence model)
- Pseudomonas putida (Arthrobacter siderocapsulatus): mhpB1, 2,3-dihydroxyphenylpropionate/2,3-dihydroxicinnamic acid 1,2-dioxygenase 1 (Q400K4; by sequence model); mhpB2, 2,3-dihydroxyphenylpropionate/2,3-dihydroxicinnamic acid 1,2-dioxygenase 2 (Q9F9U5)
- Rhodococcus globerulus: mhpB, 2,3-dihydroxyphenylpropionate/2,3-dihydroxicinnamic acid 1,2-dioxygenase (O05146; by sequence model)
- Rhodococcus jostii (strain RHA1): mhpB, 2,3-dihydroxyphenylpropionate/2,3-dihydroxicinnamic acid 1,2-dioxygenase (Q0SJD2; by sequence model)
- Rhodococcus rhodochrous: mhpB, 2,3-dihydroxyphenylpropionate/2,3-dihydroxicinnamic acid 1,2-dioxygenase (Q762H5; by sequence model)
- Shigella sonnei (strain Ss046): mhpB, 2,3-dihydroxyphenylpropionate/2,3-dihydroxicinnamic acid 1,2-dioxygenase (Q3Z586; by sequence model)
- Xanthobacter versatilis: mhpB, 2,3-dihydroxyphenylpropionate/2,3-dihydroxicinnamic acid 1,2-dioxygenase (A7IDU0; by sequence model)

Literature: PMID:15491145, PMID:8752345, PMID:9098055, PMID:9603882
